EutR regulon
Loktanella vestfoldensis SKA53, RegPrecise 3

Biological process: Ectoine utilization
Regulator family: GntR/MocR
Regulator locus tag: SKA53_04438
Regulog: EutR - Rhodobacterales
Regulator type: Transcription factor
Size: 2 genes in 2 operons
Method: comparative genomics reconstruction; positions are relative to the first gene's start codon

Regulated operons:
- yjjS. Sites: ATTGTATC-(1)-GATACAAT at -107 (score 7.3); ATTGTGTC-(0)-AATACAAT at -32 (score 6.9). Genes: yjjS (SKA53_04433): Uncharacterized conserved small protein.
- eutR. Sites: ATTGTATT-(0)-GACACAAT at -71 (score 6.9); ATTGTATC-(1)-GATACAAT at 3 (score 7.3). Genes: eutR (SKA53_04438): Ectoine utilization regulator, GntR/MocR family.
